# dihydroceramidase
KEGG ortholog K04711
Symbol: ACER3, YDC1
EC: 3.5.1.-

Reactions catalysed
  Dihydroceramide + H2O <=> Fatty acid + Sphinganine (R06518)

Pathways
  Sphingolipid metabolism (map00600)
  Metabolic pathways (map01100)

Diseases
  Early childhood-onset progressive leukodystrophy (H02468)

Genes in model organisms
  Homo sapiens (human): ACER3
  Mus musculus (house mouse): Acer3
  Saccharomyces cerevisiae (budding yeast): YDC1
  Arabidopsis thaliana (thale cress): ATCES1
  Rattus norvegicus (rat): Acer3
  Danio rerio (zebrafish): acer3
  Oryza sativa japonica (Japanese rice): 4333811

Cross-references
  GO: 0017040

References
  Mao C et al. Cloning and characterization of a novel human alkaline ceramidase. A mammalian enzyme that hydrolyzes phytoceramide. J Biol Chem 276:26577-88 (2001) doi:10.1074/jbc.M102818200
